Complex: AR-NONO complex
Species: Homo sapiens
Database: CORUM
Description: NONO (p54nrb) acts as a transcriptional coactivator for activation function 1 (AF-1) of the human androgen receptor.
Synonyms: AR-NRB54 complex
Functions: nucleus; response to testosterone; positive regulation of DNA-templated transcription; cellular response to steroid hormone stimulus
Drugs: Using luciferase gene reporter experiments, it was shown that (the non-FDA approved drug) dihydrotestosterone (DHT) increases the transactivation activity of the AR-NONO complex (PMID: 12810069).
Cell line: HEK293 cells
Purification: coimmunoprecipitation
Reference: PMID 12810069

Subunits (2):
- AR (androgen receptor): Androgen receptor
- NONO (non-POU domain containing octamer binding): Non-POU domain-containing octamer-binding protein
